# POU4F1
Organism: Homo sapiens
Identifier: Q01851
Protein name: POU domain, class 4, transcription factor 1

Regulation collected from pathway and interaction resources:
RIT2 (GTP-binding protein Rit2) activates POU4F1 [HPRD, Lit-BM-17, SIGNOR; PMID 12934100]
Signalling regulators without a cited paper, each activates POU4F1: CXCL12, VIP [KEGG]
EWSR1 (RNA-binding protein EWS) induces transcription of POU4F1 [ExTRI, TRRUST; PMID 15021903, 15147979]
STAT6 (Signal transducer and activator of transcription 6) regulates transcription of POU4F1 [PAZAR; PMID 21828071]
hsa-miR-939-3p targets the mRNA of POU4F1 [ncRDeathDB; PMID 25655337]
hsa-miR-939-5p targets the mRNA of POU4F1 [ncRDeathDB; PMID 25655337]
Binding partners, no direction known: EWSR1 [HPRD, Lit-BM-17, SPIKE; PMID 12432261, 16713569]

Intercellular roles and location: intracellular